Organism: Homo sapiens

Subunits:
m7GpppN-mRNA hydrolase (DCP2, UniProt Q8IU60), EC 3.6.1.62. Necessary for the degradation of mRNAs, both in normal mRNA turnover and in nonsense-mediated mRNA decay. Plays a role in replication-dependent histone mRNA degradation. Removes the 7-methyl guanine cap structure from mRNA molecules, yielding a 5'-phosphorylated mRNA fragment and 7m-GDP. Has higher activity towards mRNAs that lack a poly(A) tail. Has no activity towards a cap structure lacking a RNA moiety.
Exosome component 10 (EXOSC10, UniProt Q01780), EC 3.1.13.-. Putative catalytic component of the RNA exosome complex which has 3'->5' exoribonuclease activity and participates in a multitude of cellular RNA processing and degradation events. In the nucleus, the RNA exosome complex is involved in proper maturation of stable RNA species such as rRNA, snRNA and snoRNA, in the elimination of RNA processing by-products and non-coding 'pervasive' transcripts, such as antisense RNA species and promoter-upstream transcripts (PROMPTs), and of mRNAs with processing defects, thereby limiting or excluding their export to the cytoplasm. The RNA exosome may be involved in Ig class switch recombination (CSR) and/or Ig variable region somatic hypermutation (SHM) by targeting AICDA deamination activity to transcribed dsDNA substrates. In the cytoplasm, the RNA exosome complex is involved in general mRNA turnover and specifically degrades inherently unstable mRNAs containing AU-rich elements (AREs) within their 3' untranslated regions, and in RNA surveillance pathways, preventing translation of aberrant mRNAs. It seems to be involved in degradation of histone mRNA. EXOSC10 has 3'-5' exonuclease activity (By similarity). EXOSC10 is required for nucleolar localization of C1D and probably mediates the association of SKIV2L2, C1D and MPP6 wth the RNA exosome involved in the maturation of 5.8S rRNA.
Exosome complex component RRP4 (EXOSC2, UniProt Q13868). Non-catalytic component of the RNA exosome complex which has 3'->5' exoribonuclease activity and participates in a multitude of cellular RNA processing and degradation events. In the nucleus, the RNA exosome complex is involved in proper maturation of stable RNA species such as rRNA, snRNA and snoRNA, in the elimination of RNA processing by-products and non-coding 'pervasive' transcripts, such as antisense RNA species and promoter-upstream transcripts (PROMPTs), and of mRNAs with processing defects, thereby limiting or excluding their export to the cytoplasm. The RNA exosome may be involved in Ig class switch recombination (CSR) and/or Ig variable region somatic hypermutation (SHM) by targeting AICDA deamination activity to transcribed dsDNA substrates. In the cytoplasm, the RNA exosome complex is involved in general mRNA turnover and specifically degrades inherently unstable mRNAs containing AU-rich elements (AREs) within their 3' untranslated regions, and in RNA surveillance pathways, preventing translation of aberrant mRNAs. It seems to be involved in degradation of histone mRNA. The catalytic inactive RNA exosome core complex of 9 subunits (Exo-9) is proposed to play a pivotal role in the binding and presentation of RNA for ribonucleolysis, and to serve as a scaffold for the association with catalytic subunits and accessory proteins or complexes. EXOSC2 as peripheral part of the Exo-9 complex stabilizes the hexameric ring of RNase PH-domain subunits through contacts with EXOSC4 and EXOSC7.
Exosome complex component RRP41 (EXOSC4, UniProt Q9NPD3). Non-catalytic component of the RNA exosome complex which has 3'->5' exoribonuclease activity and participates in a multitude of cellular RNA processing and degradation events. In the nucleus, the RNA exosome complex is involved in proper maturation of stable RNA species such as rRNA, snRNA and snoRNA, in the elimination of RNA processing by-products and non-coding 'pervasive' transcripts, such as antisense RNA species and promoter-upstream transcripts (PROMPTs), and of mRNAs with processing defects, thereby limiting or excluding their export to the cytoplasm. The RNA exosome may be involved in Ig class switch recombination (CSR) and/or Ig variable region somatic hypermutation (SHM) by targeting AICDA deamination activity to transcribed dsDNA substrates. In the cytoplasm, the RNA exosome complex is involved in general mRNA turnover and specifically degrades inherently unstable mRNAs containing AU-rich elements (AREs) within their 3' untranslated regions, and in RNA surveillance pathways, preventing translation of aberrant mRNAs. It seems to be involved in degradation of histone mRNA. The catalytic inactive RNA exosome core complex of 9 subunits (Exo-9) is proposed to play a pivotal role in the binding and presentation of RNA for ribonucleolysis, and to serve as a scaffold for the association with catalytic subunits and accessory proteins or complexes. EXOSC4 binds to ARE-containing RNAs.
Poly(A)-specific ribonuclease PARN (PARN, UniProt O95453), EC 3.1.13.4. 3'-exoribonuclease that has a preference for poly(A) tails of mRNAs, thereby efficiently degrading poly(A) tails. Exonucleolytic degradation of the poly(A) tail is often the first step in the decay of eukaryotic mRNAs and is also used to silence certain maternal mRNAs translationally during oocyte maturation and early embryonic development. Interacts with both the 3'-end poly(A) tail and the 5'-end cap structure during degradation, the interaction with the cap structure being required for an efficient degradation of poly(A) tails. Involved in nonsense-mediated mRNA decay, a critical process of selective degradation of mRNAs that contain premature stop codons. Also involved in degradation of inherently unstable mRNAs that contain AU-rich elements (AREs) in their 3'-UTR, possibly via its interaction with KHSRP. Probably mediates the removal of poly(A) tails of AREs mRNAs, which constitutes the first step of destabilization.
Regulator of nonsense transcripts 1 (UPF1, UniProt Q92900), EC 3.6.4.-. RNA-dependent helicase and ATPase required for nonsense-mediated decay (NMD) of mRNAs containing premature stop codons. Is recruited to mRNAs upon translation termination and undergoes a cycle of phosphorylation and dephosphorylation; its phosphorylation appears to be a key step in NMD. Recruited by release factors to stalled ribosomes together with the SMG1C protein kinase complex to form the transient SURF (SMG1-UPF1-eRF1-eRF3) complex. In EJC-dependent NMD, the SURF complex associates with the exon junction complex (EJC) (located 50-55 or more nucleotides downstream from the termination codon) through UPF2 and allows the formation of an UPF1-UPF2-UPF3 surveillance complex which is believed to activate NMD. Phosphorylated UPF1 is recognized by EST1B/SMG5, SMG6 and SMG7 which are thought to provide a link to the mRNA degradation machinery involving exonucleolytic and endonucleolytic pathways, and to serve as adapters to protein phosphatase 2A (PP2A), thereby triggering UPF1 dephosphorylation and allowing the recycling of NMD factors. UPF1 can also activate NMD without UPF2 or UPF3, and in the absence of the NMD-enhancing downstream EJC indicative for alternative NMD pathways. Plays a role in replication-dependent histone mRNA degradation at the end of phase S; the function is independent of UPF2. For the recognition of premature termination codons (PTC) and initiation of NMD a competitive interaction between UPF1 and PABPC1 with the ribosome-bound release factors is proposed. The ATPase activity of UPF1 is required for disassembly of mRNPs undergoing NMD. Essential for embryonic viability.
Regulator of nonsense transcripts 2 (UPF2, UniProt Q9HAU5). Involved in nonsense-mediated decay (NMD) of mRNAs containing premature stop codons by associating with the nuclear exon junction complex (EJC). Recruited by UPF3B associated with the EJC core at the cytoplasmic side of the nuclear envelope and the subsequent formation of an UPF1-UPF2-UPF3 surveillance complex (including UPF1 bound to release factors at the stalled ribosome) is believed to activate NMD. In cooperation with UPF3B stimulates both ATPase and RNA helicase activities of UPF1. Binds spliced mRNA.
Regulator of nonsense transcripts 3B (UPF3B, UniProt Q9BZI7). Involved in nonsense-mediated decay (NMD) of mRNAs containing premature stop codons by associating with the nuclear exon junction complex (EJC) and serving as link between the EJC core and NMD machinery. Recruits UPF2 at the cytoplasmic side of the nuclear envelope and the subsequent formation of an UPF1-UPF2-UPF3 surveillance complex (including UPF1 bound to release factors at the stalled ribosome) is believed to activate NMD. In cooperation with UPF2 stimulates both ATPase and RNA helicase activities of UPF1. Binds spliced mRNA upstream of exon-exon junctions. In vitro, stimulates translation; the function is independent of association with UPF2 and components of the EJC core.
5'-3' exoribonuclease 1 (XRN1, UniProt Q8IZH2), EC 3.1.13.-. Major 5'-3' exoribonuclease involved in mRNA decay. Required for the 5'-3'-processing of the G4 tetraplex-containing DNA and RNA substrates. The kinetic of hydrolysis is faster for G4 RNA tetraplex than for G4 DNA tetraplex and monomeric RNA tetraplex. Binds to RNA and DNA (By similarity). Plays a role in replication-dependent histone mRNA degradation. May act as a tumor suppressor protein in osteogenic sarcoma (OGS).
5'-3' exoribonuclease 2 (XRN2, UniProt Q9H0D6), EC 3.1.13.-. Possesses 5'->3' exoribonuclease activity (By similarity). May promote the termination of transcription by RNA polymerase II. During transcription termination, cleavage at the polyadenylation site liberates a 5' fragment which is subsequently processed to form the mature mRNA and a 3' fragment which remains attached to the elongating polymerase. The processive degradation of this 3' fragment by this protein may promote termination of transcription. Binds to RNA polymerase II (RNAp II) transcription termination R-loops formed by G-rich pause sites (PubMed:21700224).

Enzyme or complex: mRNA decay complex (UPF1, UPF2, UPF3B, DCP2, XRN1, XRN2, EXOSC2, EXOSC4, EXOSC10, PARN)